# ATG4B
Organism: Homo sapiens
Identifier: Q9Y4P1
Protein name: Cysteine protease ATG4B

Regulation collected from pathway and interaction resources:
- ULK1 (Serine/threonine-protein kinase ULK1) inhibits ATG4B [PhosphoSite, REACH, SIGNOR, SPIKE, Sparser; PMID 28821708, 29233870, 29312531, 31878323, 20562859]
- AKT1 (RAC-alpha serine/threonine-protein kinase) activates ATG4B [PhosphoSite, REACH, SIGNOR, Sparser; PMID 29165041, 33607258, 30443548, 31771238]
- STK26 (Serine/threonine-protein kinase 26) activates ATG4B [PhosphoSite, REACH, RLIMS-P, SIGNOR, Sparser; PMID 26378241, 29232556, 31771238, 33718194]
- PFKP (ATP-dependent 6-phosphofructokinase, platelet type) activates ATG4B [PhosphoSite, REACH, SIGNOR; PMID 33607258]
- RNF5 (E3 ubiquitin-protein ligase RNF5) inhibits ATG4B [SIGNOR; PMID 23093945]
- AR (Androgen receptor) regulates transcription of ATG4B [HTRIdb; PMID 20610535]
- HIF1A (Hypoxia-inducible factor 1-alpha) regulates transcription of ATG4B [HTRIdb; PMID 19828020]
- hsa-let-7b* targets the mRNA of ATG4B [ncRDeathDB; PMID 22135297]
- hsa-let-7b-5p targets the mRNA of ATG4B [ncRDeathDB; PMID 22135297]
- hsa-miR-34a targets the mRNA of ATG4B [ncRDeathDB; PMID 24755409]
- hsa-miR-34a* targets the mRNA of ATG4B [ncRDeathDB; PMID 24755409]
- Phosphorylation at Ser34 by AKT1 [PhosphoSite, REACH, SIGNOR, Sparser; PMID 29165041, 30443548, 31771238]; PFKP [PhosphoSite, REACH, SIGNOR; PMID 33607258]
- Phosphorylation at Ser316 by ULK1 [PhosphoSite, REACH, SIGNOR, Sparser; PMID 28821708, 29233870, 29312531, 31878323]
- Phosphorylation at Ser383 by STK26 [PhosphoSite, REACH, RLIMS-P, SIGNOR, Sparser; PMID 29232556, 31771238, 33718194]
- Binding partners, no direction known: AMBRA1 [SPIKE; PMID 20562859]; ANXA1 [SPIKE; PMID 20562859]; ATG101 [SPIKE; PMID 20562859]; MAP1LC3A [BioGRID, HINT, HuRI, InnateDB, IntAct, KEGG-MEDICUS, Lit-BM-17, SPIKE; PMID 16183633, 19322194, 19549685, 20562859, 28287329, 15187094, 32296183, 16169070]; SYNE3 [HPRD, SPIKE; PMID 16169070]; UVRAG [SPIKE; PMID 20562859]

Intercellular roles and location: intracellular, receptor
SIGNOR pathways: Autophagy